Pathway: D-xylose degradation
Organism: Meyerozyma guilliermondii (strain ATCC 6260 / CBS 566 / DSM 6381 / JCM 1539 / NBRC 10279 / NRRL Y-324) (Yeast) (Candida guilliermondii)

Class: Carbohydrate metabolism

Member: NADPH-dependent D-xylose reductase, gene XYL1, UniProt O94735, EC 1.1.1.430, 1.1.1.431
  D-xylose + NADH + H(+) => xylitol + NAD(+) [RHEA:27441] PMID:9615481
  D-xylose + NADPH + H(+) => xylitol + NADP(+) [RHEA:27445] PMID:9615481
  Function: Catalyzes the initial reaction in the xylose utilization pathway by reducing D-xylose into xylitol. Xylose is a major component of hemicelluloses such as xylan. Most fungi utilize D-xylose via three enzymatic reactions, xylose reductase (XR), xylitol dehydrogenase (XDH), and xylulokinase, to form xylulose 5-phosphate, which enters pentose phosphate pathway.
  Evidence for the pathway: experimental (PMID:9615481)
